Pathway figure: Hyperglycemia-driven pathways sustaining inflammation in diabetic wounds
Paper: Update on the impact of lipid and glucose control on diabetic wound healing. Rui Sun, et al. Metabol Open. 2025 Dec;28(NA). PMC12657400, F1
Candidate Homo sapiens genes, from OCR of the figure and alias matching: AR, SORD, IL11, OGT, RHOA, GPR132

Caption: Hyperglycemia-driven pathways sustaining inflammation in diabetic wounds. Excess glucose fuels the polyol pathway (GLUT1/3→AR/ALR2→SORD), consuming NADPH and lowering GSH, which amplifies ROS to activate JNK/AP-1 and NF-κB. The hexosamine biosynthetic pathway (GFAT→UDP-GlcNAc→OGT) increases protein O-GlcNAcylation, further biasing transcription toward inflammation. AGEs activate RAGE, adding to mitochondrial/NOX-linked ROS. GPR132 senses low pH/9-HODE and signals via Gα13–RhoA/ROCK to increase cytoskeletal tension, with a context-dependent dampening effect on NF-κB consistent with M1→M2 macrophage reprogramming. Solid arrows denote activation; dashed T-bar denotes context-dependent inhibition
